Interaction between human GD T cell and tumor cell
γδ T Cell-Mediated Immune Responses in Disease and Therapy. T. Sree Latha, et al. Front Immunol. 2014;5:571. PMC4225745, Figure 1

Proposed mechanism of interaction between human γδ T cell and tumor cell. γδ T cells activated through interaction of γδ T cell receptor with IPP produced via mevalonate pathway at higher concentration in tumor cell. Besides that NKG2D provides activation signals upon binding to MICA/B and ULBP of tumor antigens results in the release of cytokines and chemokines such as IFN-γ, TNF-α, IL-2, IL-17, perforin, grazymes, CXCL-10, and CXCL-13, which can directly lyse the tumor cell and can recruit other immune cells like T cells (TH cells and TC cells), B cells, and dendritic cells (DC) to aid killing of tumors. γδ T cells expressing CD16 receptor (FCγRIII) interacts with TAA mediate ADCC through activation of B cell.

Candidate Homo sapiens genes, from OCR of the figure and alias matching: IFNG, KLHL27, CD4, TH, MICB, MICA, CXCL10, CXCL13
